RHEA:85935: medium-chain-alcohol O-fatty-acyltransferase

Enzyme classification: EC 2.3.1.332, medium-chain-alcohol O-fatty-acyltransferase
Equation: a medium-chain primary fatty alcohol + a fatty acyl-CoA = a medium-chain alcohol wax ester + CoA
Participants:
- a medium-chain primary fatty alcohol [medium-chain primary fatty alcohol]: CHEBI:142605; formula CH3OR, charge 0; SMILES *CO
- a fatty acyl-CoA [fatty acyl-CoA(4−)]: CHEBI:77636; formula C22H31N7O17P3SR, charge -4; SMILES *C(=O)SCCNC(=O)CCNC(=O)[C@H](O)C(C)(C)COP(=O)([O-])OP(=O)([O-])OC[C@H]1O[C@@H](n2cnc3c(N)ncnc32)[C@H](O)[C@@H]1OP(=O)([O-])[O-]
- a medium-chain alcohol wax ester [medium-chain alcohol wax ester]: CHEBI:235322; formula C2H2O2R2, charge 0; SMILES *COC(*)=O
- CoA [coenzyme A(4−)]: CHEBI:57287; formula C21H32N7O16P3S, charge -4; SMILES CC(C)(COP(=O)([O-])OP(=O)([O-])OC[C@H]1O[C@@H](n2cnc3c(N)ncnc32)[C@H](O)[C@@H]1OP(=O)([O-])[O-])[C@@H](O)C(=O)NCCC(=O)NCCS
Reaction SMILES (left to right): *CO.*C(=O)SCCNC(=O)CCNC(=O)[C@H](O)C(C)(C)COP(=O)([O-])OP(=O)([O-])OC[C@H]1O[C@@H](N2C=NC3=C2N=CN=C3N)[C@H](O)[C@@H]1OP(=O)([O-])[O-]>>*COC(*)=O.CC(C)(COP(=O)([O-])OP(=O)([O-])OC[C@H]1O[C@@H](N2C=NC3=C2N=CN=C3N)[C@H](O)[C@@H]1OP(=O)([O-])[O-])[C@@H](O)C(=O)NCCC(=O)NCCS
Status: approved, chemically balanced.
Cross-references: MetaCyc RXN-25132
Specific form of: a fatty alcohol + a fatty acyl-CoA = a wax ester + CoA (RHEA:85959)
General form of 11 reaction(s):
- decan-1-ol + (9Z)-octadecenoyl-CoA = decyl (9Z)-octadecenoate + CoA (RHEA:38223)
- octan-1-ol + hexadecanoyl-CoA = octyl hexadecanoate + CoA (RHEA:44064)
- decan-1-ol + hexadecanoyl-CoA = decyl hexadecanoate + CoA (RHEA:44096)
- 3-methylbutan-1-ol + hexadecanoyl-CoA = 3-methylbutyl hexadecanoate + CoA (RHEA:85967)
- 4-methylpentan-1-ol + hexadecanoyl-CoA = 4-methylpentyl hexadecanoate + CoA (RHEA:85971)
- dodecan-1-ol + hexadecanoyl-CoA = dodecyl hexadecanoate + CoA (RHEA:85975)
- octan-1-ol + docosanoyl-CoA = octyl docosanoate + CoA (RHEA:86639)
- octan-1-ol + eicosanoyl-CoA = octyl icosanoate + CoA (RHEA:86643)
- octan-1-ol + octadecanoyl-CoA = octyl octadecanoate + CoA (RHEA:86647)
- octan-1-ol + tetradecanoyl-CoA = octyl tetradecanoate + CoA (RHEA:86651)
- octan-1-ol + (9Z)-octadecenoyl-CoA = octyl (Z)-octadec-9-enoate + CoA (RHEA:86655)

Enzymes curated in Swiss-Prot (1 proteins, 1 organisms):
- Petunia hybrida (Petunia): WS1, Medium-chain-alcohol O-fatty-acyltransferase (A3QME3; physiological direction left-to-right; experimental; PMID:17323080)

Literature: PMID:17323080, PMID:15671038
